Ligand: CDC48B
Organism: Arabidopsis thaliana
Protein name: Cell division control protein 48 homolog B

Receptors in cell-cell communication lists:
AGB1: listed by PlantPhoneDB; from BIOGRID